HOS3 (SGD:S000006037)
Organism: Saccharomyces cerevisiae S288C
Type: Gene Ontology causal activity model

Annotated activities:
- HOS3 has histone deacetylase activity [PMID 10535926]
- HOS3 acts in regulation of transcription by RNA polymerase II (part of G1/S transition of mitotic cell cycle) [PMID 19823668]
- HOS3 acts in positive regulation of transcription by RNA polymerase II [PMID 17706600]
- HOS3 has zinc ion binding [PMID 30358795]
Other statements:
- HOS3 (located in cellular bud neck) [PMID 14562095]
- HOS3 (located in cytoplasm) [PMID 11914276]
- HOS3 (located in nucleus) [PMID 11914276]
- HOS3 (located in prospore membrane) [PMID 24390141]